Sleep Wake Disorders
Organism: Homo sapiens
Source: DisGeNet, disease

Members (7):
- BHLHE41, CHRNA4, CHRNB2, HTR7, IL1B, POMC, SLC6A3